SAM domain-containing protein SAMSN-1
KEGG ortholog K23707
Symbol: SAMSN1

Functional classification:
KEGG Orthology (KO) > Brite Hierarchies > Protein families: signaling and cellular processes > Domain-containing proteins not elsewhere classified
Domain-containing proteins not elsewhere classified > Src homology (SH) domain-containing proteins > Other SH2 and SH3-containing proteins

Genes in model organisms:
Homo sapiens (human): SAMSN1
Mus musculus (house mouse): Samsn1
Rattus norvegicus (rat): Samsn1
Danio rerio (zebrafish): samsn1a, samsn1b

References:
Claudio JO et al. HACS1 encodes a novel SH3-SAM adaptor protein differentially expressed in normal and malignant hematopoietic cells. Oncogene 20:5373-7 (2001) doi:10.1038/sj.onc.1204698
